# GTF2F1
Organism: Homo sapiens
Identifier: P35269
Protein name: General transcription factor IIF subunit 1

Regulation collected from pathway and interaction resources:
1. GTF2F2 (General transcription factor IIF subunit 2) activates GTF2F1 [BioGRID, DIP, HINT, HPRD, IntAct, Lit-BM-17, SIGNOR, SPIKE, Wang; PMID 7827505, 7854423, 11183778, 27193682, 30415952, 31110295, 31467278, 33707221, 33795473, 33902107, 33958484, 36201575, 36424526, 37148879, 37398436, 38127763, 38604172, 8441635, 8662660, 9836642, 11278533, 16189514]
2. TAF1 (Transcription initiation factor TFIID subunit 1) activates GTF2F1 [BioGRID, HINT, HPRD, PhosphoPoint, SPIKE, Wang; PMID 8625415, 15053879, 33958484, 7590250, 9482861, 9858607, 10428810, 9660973, 17145710]
3. CDK9 (Cyclin-dependent kinase 9) activates GTF2F1 [HINT, Wang; PMID 12591939, 30415952]
4. GTF2F1 (General transcription factor IIF subunit 1) inhibits GTF2F1 [HINT, PhosphoSite, SIGNOR, iPTMnet; PMID 11183778, 10428810]
5. CDK2 (Cyclin-dependent kinase 2) acts on GTF2F1 [HPRD, NetworKIN, PhosphoSite, iPTMnet, phosphoELM; PMID 17570479]
6. Signalling regulators without a cited paper, each activates GTF2F1: ACTB, ARID1A, CCNT1, CCNT2, ERCC2, ERCC3, GTF2H1, GTF2H3, GTF2H4, NF1, SMARCA4, SMARCB1, SMARCC1, SMARCC2, SMARCD1, SMARCE1 [Wang]
7. AR (Androgen receptor) induces transcription of GTF2F1 [ExTRI, JASPAR, RegNetwork, TRED, TRRUST, DoRothEA confidence A; PMID 12648523, 9238003]
8. Phosphorylation at Ser385 by GTF2F1 [HPRD, PhosphoSite, RLIMS-P, SIGNOR, phosphoELM; PMID 10428810]
9. Phosphorylation at Thr389 by GTF2F1 [HPRD, PhosphoSite, SIGNOR, phosphoELM; PMID 10428810]
10. Phosphorylation at Thr445 by CDK2 [HPRD, PhosphoSite, phosphoELM]
11. Phosphorylation at Thr446 by CDK2 [HPRD, PhosphoSite, phosphoELM]
12. Binding partners, no direction known: AR [CancerCellMap, Cui2007, DIP, HINT, HPRD, NetPath, SPIKE, Wang; PMID 9238003, 20541699, 16713569]; CTNND1 [Cui2007, Wang]; FEZ1 [HPRD, SPIKE; PMID 16169070]; GTF2A1 [HPRD, Wang; PMID 11509574]; GTF2B [DIP, HINT, HPRD, Lit-BM-17, SPIKE, Wang; PMID 11183778, 16878124, 31110295, 8662660, 9159119]; GTF2E1 [HINT, Wang; PMID 25492609, 7926747, 9159119]; GTF2E2 [HINT, HPRD; PMID 11113176, 9677423]; MAGEC1 [HPRD, SPIKE; PMID 17137291, 17145710]; MSX2 [HPRD, SPIKE; PMID 9265625, 16189514]; MYC [BioGRID, HINT, HPRD; PMID 8755740, 30415952]; NRAS [Cui2007, Wang]; PIAS2 [Cui2007, Wang]; POLR2B [HINT, Wang; PMID 27193682, 31110295, 33707221, 35271311]; POLR2F [HINT, Wang; PMID 26496610, 35271311]; POLR2G [HINT, Wang; PMID 26496610, 35271311]; POLR2I [HINT, Wang; PMID 27193682, 31110295, 33707221]; PSMC2 [HPRD, SPIKE; PMID 11118325, 16189514]; PTN [HPRD, SPIKE; PMID 16169070, 16713569]; SHC1 [Cui2007, Wang]; SRF [BioGRID, DIP, HINT, HPRD, Lit-BM-17; PMID 7854423, 8106390]; UBE3A [Cui2007, Wang]; WASL [Cui2007, Wang]

Intercellular roles and location: intracellular
NetPath pathways: Androgen receptor (AR)